# Cbei_4343 - Clostridia-1

Organism: Clostridia-1
Source: RegPrecise 3
Regulator type: Transcription factor
Genomes: Clostridium beijerincki NCIMB 8052 (3 genes); Clostridium perfringens ATCC 13124 (4 genes); Clostridium tetani E88 (6 genes); Clostridium novyi NT (3 genes); Clostridium botulinum A str. ATCC 3502 (4 genes); Clostridium kluyveri DSM 555 (3 genes)
Most common sites: TGTTCATACTGTATATATTGTATATATACAGTATGAACA, TGTATATACTGTATATATAGAATATATACAGTATATACA, TGTATATACTGTATATATACGATATGCACAGTATATACA, TGTATATACTGTATATAAAGAATATATACAGTATATACA, AACACATACTGTATATATTATATATATACAGTATGTACG, TGTGTATAGTGTGTATTGTACATATACACACTGATTATG

Regulated gene orthologs, most conserved first:
- Cbei_4343 (Transcriptional regulator, GntR family): 6 of 6 genomes (Cbei_4343, CPF_0445, CTC00804, NT01CX_2435, CBO2918, CKL_0385)
- BH0652 (ABC-type multidrug transport system, ATPase component): 6 of 6 genomes (Cbei_4342, CPF_0446, CTC00803, NT01CX_2434, CBO2065, CKL_0384)
- BH0653 (ABC-type multidrug transport system, permease component): 6 of 6 genomes (Cbei_4341, CPF_0447, CTC00802, NT01CX_2433, CBO2064, CKL_0383)

Biological process: Multidrug resistance; Multidrug efflux
Regulator family: GntR/Others
